Methyl-isoaconitate (cpd16959) in ModelSEED biochemistry

formula C7H5O6, charge -3, mass 185.0

Formed in:
- Methyl-Citrate <=> H2O + Methyl-isoaconitate (rxn13488)
Consumed in:
- H2O + Methyl-isoaconitate <=> Methylisocitrate (rxn13424)